Left side:
- 3-hydroxy-cis,cis-muconate [3-hydroxy-cis,cis-muconate(2−)]: CHEBI:58139; formula C6H4O5, charge -2; SMILES O=C([O-])/C=C\C(O)=C/C(=O)[O-]
Right side:
- maleylacetate: CHEBI:16468; formula C6H4O5, charge -2; SMILES O=C([O-])/C=C\C(=O)CC(=O)[O-]
Reaction SMILES (left to right): O=C([O-])/C=C\C(O)=C/C(=O)[O-]>>O=C([O-])/C=C\C(=O)CC(=O)[O-]
Status: approved, chemically balanced.

These participants make up RHEA:42432: 3-hydroxy-cis,cis-muconate = maleylacetate
Cross-references: MetaCyc RXN-9922; KEGG R03892
Comment: This reaction can occur spontaneously. Tautomerism. RHEA:42432 part of RHEA:35595
